HSPB8 (heat shock 22kDa protein 8)
Signalling relations curated in SPIKE. Organism: Homo sapiens.

Interacts with: CRYAB (Y2H) [PMID 16225851, 17145710]; HSPB8 (IP) [PMID 14594798]; HSPB8 (IP) [PMID 14594798]; HSPB3 (Y2H) [PMID 16225851, 17145710]; HSPB1 (Y2H) [PMID 17145710]; HSPB6 (Y2H) [PMID 17145710]; HSPB7 (IP) [PMID 16189514]; HSPB2 (Y2H) [PMID 14594798, 17145710]; BAG3 (IP) [PMID 16189514]